T0901317
Sus scrofa, Comparative Toxicogenomics Database, MeSH C423915

T0901317 results in increased expression of mRNA:
- ACACA, FASN, MLXIP, NR1H3, SREBF1 (PMID 25827716)
- ABCA1, APOA1 (PMID 16530456)

T0901317 affects the localization of protein:
- ABCA1 (PMID 16530456)

T0901317 results in increased secretion of protein:
- APOA1 (PMID 16530456)

Interactions in context:
- fatostatin affects the reaction [MLXIP protein affects the reaction [T0901317 results in increased expression of ACACA mRNA]] (PMID 25827716)
- MLXIP protein affects the reaction [T0901317 results in increased expression of ACACA mRNA] (PMID 25827716)
- T0901317 promotes the reaction [APOA1 protein results in increased transport of Cholesterol] (PMID 16530456)
- MLXIP protein affects the reaction [T0901317 inhibits the reaction [fatostatin results in decreased expression of FASN mRNA]] (PMID 25827716)
- T0901317 affects the reaction [fatostatin affects the reaction [MLXIP protein affects the expression of FASN mRNA]] (PMID 25827716)
- T0901317 affects the reaction [MLXIP protein affects the expression of FASN mRNA] (PMID 25827716)
- T0901317 inhibits the reaction [fatostatin results in decreased expression of FASN mRNA] (PMID 25827716)
- Glucose promotes the reaction [T0901317 results in increased expression of MLXIP mRNA] (PMID 25827716)
- T0901317 promotes the reaction [Glucose results in increased expression of NR1H3 mRNA] (PMID 25827716)

Effects on cell and tissue processes:
- fatostatin affects the reaction [T0901317 affects the reaction [MLXIP protein affects lipid biosynthetic process]], in Adipocytes, Cells, Cultured (PMID 25827716)
- fatostatin inhibits the reaction [T0901317 results in increased lipid biosynthetic process], in Adipocytes, Cells, Cultured (PMID 25827716)
- MLXIP protein affects the reaction [T0901317 inhibits the reaction [fatostatin results in decreased lipid biosynthetic process]], in Adipocytes, Cells, Cultured (PMID 25827716)
- MLXIP protein affects the reaction [T0901317 promotes the reaction [Glucose results in increased lipid biosynthetic process]], in Adipocytes, Cells, Cultured (PMID 25827716)
- MLXIP protein affects the reaction [T0901317 results in increased lipid biosynthetic process], in Adipocytes, Cells, Cultured (PMID 25827716)
- T0901317 affects the reaction [fatostatin affects the reaction [MLXIP protein affects lipid biosynthetic process]], in Adipocytes, Cells, Cultured (PMID 25827716)
- T0901317 affects the reaction [MLXIP protein affects lipid biosynthetic process], in Adipocytes, Cells, Cultured (PMID 25827716)
- T0901317 inhibits the reaction [fatostatin results in decreased lipid biosynthetic process], in Adipocytes, Cells, Cultured (PMID 25827716)
- T0901317 promotes the reaction [Glucose results in increased lipid biosynthetic process], in Adipocytes, Cells, Cultured (PMID 25827716)
- T0901317 results in increased lipid biosynthetic process, in Adipocytes, Cells, Cultured (PMID 25827716)
